Endomorphin-2
KEGG compound C15891

[Properties]
Sequence: Tyr Pro Phe Phe-NH2
Type: Peptide

[Pathways]
Neuroactive ligand-receptor interaction (map04080)

[Classification]
Bioactive peptides > Neuropeptides > Endogenous opioid peptide

[Cross-references]
PubChem: 47205211
ChEBI: 80157
NIKKAJI: J454.979A
